Automatic matches of the figure's words to Homo sapiens gene names (unchecked): DAP, CIT, MAL

Caption: Summary of genes involved in the glycolate production pathway. Values represent the Log2FoldChange of genes in Group A vs. B (green) and B vs. C (purple) comparisons. Red line represents the over-expressed pathway
Paper: Systematic analysis of the effects of different nitrogen source and ICDH knockout on glycolate synthesis in Escherichia coli. Kangjia Zhu, et al. J Biol Eng. 2019;13:30. PMC6449901, Fig. 4
Pathway figure: Summary of genes involved in the glycolate production pathway
